# N5-ethyl-L-glutamine amidohydrolase
KEGG reaction R02930

Equation:
N5-Ethyl-L-glutamine + H2O <=> L-Glutamate + Ethylamine

Compounds:
* H2O (C00001, H2O)
* L-Glutamate (C00025, C5H9NO4)
* Ethylamine (C00797, C2H7N)
* N5-Ethyl-L-glutamine (C01047, C7H14N2O3)

Substrate-product pairs:
* L-Glutamate / N5-Ethyl-L-glutamine (RC00090)
* Ethylamine / N5-Ethyl-L-glutamine (RC00096)

Enzymes:
* theanine hydrolase (EC 3.5.1.65)

Cross-references:
* RHEA: 18016
